Mpi (MGI:MGI:97075)
GO-CAM causal activity model. Organism: Mus musculus.

Annotated activities:
- Mpi has mannose-6-phosphate isomerase activity [direct assay: PMID 7444718]
- Mpi acts causally upstream of or within mannose to fructose-6-phosphate catabolic process [mutant phenotype: PMID 16339137]
- Mpi acts causally upstream of or within glycolytic process [curator inference: PMID 16339137]